Sulfurated-Sulfur-Acceptors (cpd28207) in ModelSEED biochemistry

formula HRS, charge 0; SMILES *S

Synonyms: S-sulfanyl-[sulfur acceptor]; S-sulfanyl-[sulfur carrier]; S-sulfanyl-[sulfur donor]; a sulfurated [sulfur carrier]; a sulfurated [sulfur donor]

MetaCyc Sulfurated-Sulfur-Acceptors

Formed in:
- 2 H+ + Persulfurated-L-cysteine-desulfurases + Sulfur-Acceptors <=> L-Cysteine-Desulfurases + Sulfurated-Sulfur-Acceptors (rxn23022)
- H+ + L-Cysteine + Sulfur-Acceptors <=> L-Alanine + Sulfurated-Sulfur-Acceptors (rxn23023, EC 2.8.1.7)
- C15812 + Unsulfurated-Sulfur-Acceptors <=> L-Cysteine-Desulfurases + Sulfurated-Sulfur-Acceptors (rxn42862)
- H+ + L-Cysteine + Unsulfurated-Sulfur-Acceptors <=> L-Alanine + Sulfurated-Sulfur-Acceptors (rxn45384, EC 2.8.1.7)
Consumed in:
- 2 S-Adenosyl-L-methionine [inside] + L-Cysteine [outside] + Dethiobiotin [inside] + Sulfurated-Sulfur-Acceptors [inside] <=> L-Alanine [outside] + 2 L-Methionine [inside] + BIOT [inside] + 2 5'-Deoxyadenosine [inside] + Unsulfurated-Sulfur-Acceptors [inside] (rxn17732, EC 2.8.1.6)
- 2 S-Adenosyl-L-methionine + N-6-isopentyl adenosine-37 tRNA + Sulfurated-Sulfur-Acceptors <=> S-Adenosyl-homocysteine + L-Methionine + H+ + 5'-Deoxyadenosine + 2-methylthio-N-6-isopentyl adenosine-37 tRNA + Unsulfurated-Sulfur-Acceptors (rxn26095, EC 2.8.1.-)
- HCN + Sulfurated-Sulfur-Acceptors <=> 2 H+ + Thiocyanate + Unsulfurated-Sulfur-Acceptors (rxn26377, EC 2.8.1.-)
- Dethiobiotin + Sulfurated-Sulfur-Acceptors <=> H+ + 9-mercaptodesthiobiotin + Unsulfurated-Sulfur-Acceptors (rxn28314, EC 2.8.1.6)
- 2 S-Adenosyl-L-methionine + Octanoylated-Gcv-H + 2 Reduced-2Fe-2S-Ferredoxins + 2 Sulfurated-Sulfur-Acceptors <=> 2 L-Methionine + 2 H+ + 2 5'-Deoxyadenosine + 2 Oxidized-2Fe-2S-Ferredoxins + PROTEIN-LIPOYLLYSINE + 2 Unsulfurated-Sulfur-Acceptors (rxn41513, EC 2.8.1.8)
- 2 S-Adenosyl-L-methionine + 2 Reduced-2Fe-2S-Ferredoxins + 2 Sulfurated-Sulfur-Acceptors + a-pyruvate-dehydrogenase-E2-protein-Nsup <=> 2 L-Methionine + 2 H+ + 2 5'-Deoxyadenosine + 2 Oxidized-2Fe-2S-Ferredoxins + Pyruvate-dehydrogenase-lipoate + 2 Unsulfurated-Sulfur-Acceptors (rxn42726)
- S-Adenosyl-L-methionine + Dethiobiotin + 2 Reduced-2Fe-2S-Ferredoxins + Sulfurated-Sulfur-Acceptors <=> L-Methionine + 5'-Deoxyadenosine + 9-mercaptodesthiobiotin + 2 Oxidized-2Fe-2S-Ferredoxins + Unsulfurated-Sulfur-Acceptors (rxn42847)
- 2 S-Adenosyl-L-methionine + 2 Reduced-2Fe-2S-Ferredoxins + 2 Sulfurated-Sulfur-Acceptors + a-2-oxoglutarate-dehydrogenase-E2-protei <=> 2 L-Methionine + 2 H+ + 2 5'-Deoxyadenosine + 2 Oxidized-2Fe-2S-Ferredoxins + Oxo-glutarate-dehydrogenase-lipoyl + 2 Unsulfurated-Sulfur-Acceptors (rxn43697)
- 2 S-Adenosyl-L-methionine + Donor-H2 + Protein-L-Aspartates + Sulfurated-Sulfur-Acceptors <=> S-Adenosyl-homocysteine + L-Methionine + 2 H+ + 5'-Deoxyadenosine + Acceptor + Unsulfurated-Sulfur-Acceptors + Ribosomal-protein-S12-3-methylthio-Asp89 (rxn43933, EC 2.8.4.4)
- 2 S-Adenosyl-L-methionine + Donor-H2 + Sulfurated-Sulfur-Acceptors + N6-L-threonylcarbamoyladenine37-tRNAs <=> S-Adenosyl-homocysteine + L-Methionine + 2 H+ + 5'-Deoxyadenosine + Acceptor + Unsulfurated-Sulfur-Acceptors + 2-MT-N6-L-THR-carbamoyladenine37-tRNAs (rxn44273, EC 2.8.4.5)
- 2 S-Adenosyl-L-methionine + H+ + Reduced-ferredoxins + Sulfurated-Sulfur-Acceptors + NifB-with-K-cluster <=> S-Adenosyl-homocysteine + L-Methionine + 5'-Deoxyadenosine + Oxidized-ferredoxins + Unsulfurated-Sulfur-Acceptors + NifB-with-L-cluster (rxn45743)
- 2 S-Adenosyl-L-methionine + Donor-H2 + N-6-isopentyl adenosine-37 tRNA + Sulfurated-Sulfur-Acceptors <=> S-Adenosyl-homocysteine + L-Methionine + 2 H+ + 5'-Deoxyadenosine + Acceptor + ms2i6A + Unsulfurated-Sulfur-Acceptors (rxn45948, EC 2.8.4.3)
- 2 S-Adenosyl-L-methionine + Dethiobiotin + 2 Reduced-2Fe-2S-Ferredoxins + Sulfurated-Sulfur-Acceptors <=> 2 L-Methionine + H+ + BIOT + 2 5'-Deoxyadenosine + 2 Oxidized-2Fe-2S-Ferredoxins + Unsulfurated-Sulfur-Acceptors (rxn46205, EC 2.8.1.6)
- Adenylated-ThiS-Proteins + Donor-H2 + Sulfurated-Sulfur-Acceptors <=> AMP + H+ + Acceptor + Thiocarboxyadenylated-ThiS-Proteins + Unsulfurated-Sulfur-Acceptors (rxn46530)
- S-Adenosyl-L-methionine + Donor-H2 + N-6-isopentyl adenosine-37 tRNA + Sulfurated-Sulfur-Acceptors <=> L-Methionine + H+ + 5'-Deoxyadenosine + Acceptor + Unsulfurated-Sulfur-Acceptors + 2-sulfanyl-N6-dimethylallyladenosine37 in tRNA (rxn47743)
- ATP + Donor-H2 + Sulfurated-Sulfur-Acceptors + Thi-S <=> PPi + AMP + Acceptor + Thiocarboxyadenylated-ThiS-Proteins + Unsulfurated-Sulfur-Acceptors (rxn48023)
- 2 S-Adenosyl-L-methionine + H+ + Oxidized-ferredoxins + Sulfurated-Sulfur-Acceptors + NifB-with-K-cluster <=> S-Adenosyl-homocysteine + L-Methionine + 5'-Deoxyadenosine + Reduced-ferredoxins + Unsulfurated-Sulfur-Acceptors + NifB-with-L-cluster (rxn57196)
- Donor-H2 + Sulfurated-Sulfur-Acceptors + a carboxy-adenylated [sulfur-carrier protein with a C-terminal Gly-Gly] <=> AMP + H+ + Acceptor + Unsulfurated-Sulfur-Acceptors + a thiocarboxylated [sulfur-carrier protein with a C-terminal Gly-Gly] (rxn57389)